Organism: Homo sapiens

Regulation collected from pathway and interaction resources:
EHMT2 (Histone-lysine N-methyltransferase EHMT2) acts on [this gene product] [HINT, HPRD, dbPTM; PMID 21258344, 26028330, 16702210, 18438403]
Signalling regulators without a cited paper, each acts on [this gene product]: CHEK1 [HPRD, PhosphoSite, iPTMnet]; MAPK1 [iPTMnet]
Phosphorylation at Ser272 by CHEK1 [HPRD, PhosphoSite]
Phosphorylation at Ser1129 by CHEK1 [PhosphoSite]
Methylation at Lys1162 by EHMT2 [dbPTM; PMID 18438403]

Intercellular roles and location: intracellular
NetPath pathways: Thymic stromal lymphopoietin (TSLP)

Target: WIZ
Identifier: O95785
Protein name: Protein Wiz